Target: KCa2.1
Class: voltage-gated ion channel
Family: Calcium- and sodium-activated potassium channels (KCa, KNa)
Genes: human KCNN1; mouse Kcnn1; rat Kcnn1

Ligands:
- Endogenous: Ca2+ (activator, agonist; pEC50 6.2-6.5; human; PMID 8781233, 9774106)
- Approved drug: riluzole (activator, agonist; pEC50 4.7; human; PMID 18955585)
- Approved drug: tubocurarine (channel blocker, antagonist; pIC50 4.1-4.6; human; PMID 8781233, 10683185, 10696100)
- CM-TPMF (activator, agonist; pEC50 7.6; human; PMID 22046005)
- EBIO (activator, agonist; human; PMID 11134030, 20359520)
- GW542573X (activator, agonist; pEC50 5.1; human; PMID 19515965)
- NS309 (activator, agonist; human; PMID 15471565, 20359520)
- SKA-20 (activator, agonist; pEC50 6.4; human; PMID 18955585)
- SKA-31 (activator, agonist; pEC50 5.5; human; PMID 18955585)
- AP30663 (channel blocker; pIC50 6.0; human; PMID 32477117, 38092897)
- Lei-Dab7 (channel blocker, antagonist; pIC50 5.2; human; PMID 11527975)
- NS8593 (channel blocker; pIC50 6.4; human; PMID 16926279)
- UCL1848 (channel blocker, antagonist; pIC50 9.0; human; PMID 10683185)
- bicuculline (channel blocker, antagonist; pIC50 4.8; human; PMID 10696100)
- dequalinium (channel blocker, antagonist; pIC50 6.4; human; PMID 10683185, 10696100)
- leiurotoxin I (channel blocker, antagonist; pIC50 6.5-7.1; human; PMID 10696100, 11527975)
- tamapin (channel blocker, antagonist; pIC50 7.4; human; PMID 12239213)
- tetraethylammonium (channel blocker; pIC50 2.7; human; PMID 20359520)
- B-TPMF (gating inhibitor, antagonist; pEC50 7.5; human; PMID 22046005)
- CM-TPMF (inhibitor; pEC50 7.6; human; PMID 22046005)
- UCL1684 (inhibitor; pIC50 9.1; human; PMID 10696100, 20359520)
- apamin (inhibitor, non-selective; pIC50 8.4; human; PMID 10683185, 15208027, 10696100, 36188602)